CsoR regulon
Bifidobacterium dentium Bd1, RegPrecise 3

Biological process: Copper homeostasis
Effector: Copper ion, (Cu+)
Regulator family: CsoR
Regulator locus tag: BDP_1760
Regulog: CsoR - Bifidobacteriaceae
Regulator type: Transcription factor
Size: 2 genes in 2 operons
Method: comparative genomics reconstruction; positions are relative to the first gene's start codon

Regulated operons:
- copA. Site: ATACCCTATAGGGGTAT at -73 (score 6.2). Genes: copA (BDP_1759): Copper-translocating P-type ATPase (EC 3.6.3.4).
- csoR. Site: ATACCCCTATAGGGTAT at -85 (score 6.2). Genes: csoR (BDP_1760): Copper resistance transcriptional regulator CsoR, CsoR family.
